Candidate Homo sapiens genes, from OCR of the figure and alias matching: EDN1, TNF, PTGDR, EDNRA, PTGER4, PTGFR, PTGIR, TNFRSF1A, EDNRB, PTGER1, PTGER2, PTGER3, PLA2G4A, ANXA1, ANXA4, ANXA2, ANXA3, ANXA5, ANXA6, PTGS1, ANXA8, PTGS2, TBXAS1, PTGDS, PTGIS, HSD11B1, HPGD, CYP11A1, HSD11B2

Caption: Striped view of multiple time-point comparisons. Gene expression data from mouse uterine smooth muscle from mid-to-late pregnancy through postpartum are shown as striped color sets on a pathway for prostaglandin synthesis and regulation. For each comparison, a separate color set was generated, with eight colors designating different fold thresholds. The order of the criteria dictates the priority for how a gene box is colored. For this dataset, the striped view allows comparison of expression changes that are predicted to promote versus block contraction during distinct phases of pregnancy. Multiple probe sets from the microarray linking to a gene are indicated by a dashed edge around the gene box. The central color of the gene box corresponds to the predominant criterion met (mode) and the rim colors represent the second most prevalent criterion met.
Paper: GenMAPP 2: new features and resources for pathway analysis. Nathan Salomonis, et al. BMC Bioinformatics. 2007;8:217-217. PMC1924866, Figure 5
Pathway figure: Striped view of multiple time-point comparisons
